Pathway figure: Lipids and their metabolism support cancer invasion
Paper: PMC7618854
Text mining of the figure suggests these Homo sapiens genes: CTNNB1, CD36, SMAD3, SMAD2, STAT3, SOX4
